Organism: Escherichia coli O81 (strain ED1a)

Sub-pathway: pyridoxal 5'-phosphate from pyridoxal
Step 1 of 1: Pyridoxine/pyridoxal/pyridoxamine kinase, gene pdxK (ECED1_2862), UniProt B7MY71, EC 2.7.1.35
  pyridoxal + ATP = pyridoxal 5'-phosphate + ADP + H(+) [RHEA:10224]
  pyridoxine + ATP = pyridoxine 5'-phosphate + ADP + H(+) [RHEA:25108]
  pyridoxamine + ATP = pyridoxamine 5'-phosphate + ADP + H(+) [RHEA:25104]
  Cofactors: Mg(2+)
  Evidence for the pathway: by sequence model

Sub-pathway: pyridoxamine 5'-phosphate from pyridoxamine
Step 1 of 1: Pyridoxine/pyridoxal/pyridoxamine kinase, gene pdxK (ECED1_2862), UniProt B7MY71, EC 2.7.1.35
  pyridoxal + ATP = pyridoxal 5'-phosphate + ADP + H(+) [RHEA:10224]
  pyridoxine + ATP = pyridoxine 5'-phosphate + ADP + H(+) [RHEA:25108]
  pyridoxamine + ATP = pyridoxamine 5'-phosphate + ADP + H(+) [RHEA:25104]
  Cofactors: Mg(2+)
  Evidence for the pathway: by sequence model

Sub-pathway: pyridoxal 5'-phosphate from pyridoxamine 5'-phosphate
Step 1 of 1: Pyridoxine/pyridoxamine 5'-phosphate oxidase, gene pdxH (ECED1_1839), UniProt B7MVB6, EC 1.4.3.5
  pyridoxamine 5'-phosphate + O2 + H2O = pyridoxal 5'-phosphate + H2O2 + NH4(+) [RHEA:15817]
  pyridoxine 5'-phosphate + O2 = pyridoxal 5'-phosphate + H2O2 [RHEA:15149]
  Cofactors: FMN
  Evidence for the pathway: by sequence model

Sub-pathway: pyridoxine 5'-phosphate from pyridoxine
Step 1 of 1: Pyridoxine/pyridoxal/pyridoxamine kinase, gene pdxK (ECED1_2862), UniProt B7MY71, EC 2.7.1.35
  pyridoxal + ATP = pyridoxal 5'-phosphate + ADP + H(+) [RHEA:10224]
  pyridoxine + ATP = pyridoxine 5'-phosphate + ADP + H(+) [RHEA:25108]
  pyridoxamine + ATP = pyridoxamine 5'-phosphate + ADP + H(+) [RHEA:25104]
  Cofactors: Mg(2+)
  Function: B6-vitamer kinase involved in the salvage pathway of pyridoxal 5'-phosphate (PLP). Catalyzes the phosphorylation of pyridoxine (PN), pyridoxal (PL), and pyridoxamine (PM), forming their respective 5'-phosphorylated esters, i.e. PNP, PLP and PMP.
  Evidence for the pathway: by sequence model

Sub-pathway: pyridoxal 5'-phosphate from pyridoxine 5'-phosphate
Step 1 of 1: Pyridoxine/pyridoxamine 5'-phosphate oxidase, gene pdxH (ECED1_1839), UniProt B7MVB6, EC 1.4.3.5
  pyridoxamine 5'-phosphate + O2 + H2O = pyridoxal 5'-phosphate + H2O2 + NH4(+) [RHEA:15817]
  pyridoxine 5'-phosphate + O2 = pyridoxal 5'-phosphate + H2O2 [RHEA:15149]
  Cofactors: FMN
  Evidence for the pathway: by sequence model

Pathway: pyridoxal 5'-phosphate salvage (cofactor metabolism) in Escherichia coli O81 (strain ED1a).
